Automatic matches of the figure's words to Homo sapiens gene names (unchecked): CBL, RAB5A, FBXW7, NOTCH2, ITCH, NOTCH1, NOTCH3, WWC2, NOTCH4, ALPL

Caption: Overview of ligand and receptor endocytosis in the Notch signaling pathway. In the signal-sending cell (top), endocytosis of Notch ligands (violet) is needed for their productive signaling activity. Ligand endocytosis generates the physical forces needed to dissociate and activate Notch receptors in nascent invaginating endocytic vesicles, and it might also concentrate ligand molecules through their trafficking and/or post-translational modification in the recycling compartment. In the signal-receiving cell (bottom), Notch receptors (blue) are internalized into endocytic vesicles and subsequently routed to early endosomes. Ligand-activated Notch is sorted into multivesicular bodies and thence to lysosomes for degradation; non-ligand-activated Notch can undergo trafficking to the cell surface via recycling endosomes. The identities of various endocytic factors involved in these trafficking steps are shown near their approximate sites of activity; those that promote signaling are indicated in green whereas those involved in signaling down-regulation are indicated in red. The γ-secretase-mediated cleavage of Notch that generates the active signaling fragment NICD can occur at different points in the endosomal trafficking pathway (see text for details).
Paper: Endocytic regulation of Notch signaling. Mark E. Fortini, et al. Curr Opin Genet Dev. ;19(4):323-328. PMC2731830, Figure 1
Pathway figure: Ligand and receptor endocytosis in the Notch signaling pathway
